# SLC40A1
Type: protein
Organism: Homo sapiens
Identifier: Q9NP59
Protein name: Ferroportin

Curated causal relations that act on it:
1. NFE2L2 (Nuclear factor erythroid 2-related factor 2) increases the expression of SLC40A1 by transcriptional regulation.
  Evidence (PMID 39534872; Homo sapiens): NFE2L2 is stabilized and translocates to the nucleus, where it dimerizes with sMAF proteins. This complex binds to AREs to mediate the transcription of genes involved in iron metabolism, GSH metabolism, and ROS detoxification. SLC40A1 is a target gene of NFE2L2, with a putative ARE identified approximately -7 kb upstream of the SLC40A1 core promoter.
2. iron(3+) (small molecule) down-regulates the quantity of SLC40A1 by relocalization.
  Evidence (PMID 39534872; Homo sapiens): Fe3+ is taken up by TFRC and exported by SLC40A1. Inside the cell, Fe3+ is reduced to Fe2+, with excess iron stored in ferritin (composed of FTH1 and FTL) or sequestered by MT1G.